C-C motif chemokine 7
KEGG ortholog K05509
Symbol: CCL7

[Pathways]
  Cytokine-cytokine receptor interaction (map04060)
  Viral protein interaction with cytokine and cytokine receptor (map04061)
  Chemokine signaling pathway (map04062)
  IL-17 signaling pathway (map04657)

[Functional classification]
  KEGG Orthology (KO) > Brite Hierarchies > Protein families: signaling and cellular processes > Cytokines and neuropeptides
  Cytokines and neuropeptides > Cytokines > Chemokines

[Genes in model organisms]
  Homo sapiens (human): CCL7
  Mus musculus (house mouse): Ccl7
  Rattus norvegicus (rat): Ccl7

[References]
  Opdenakker G et al. Human monocyte chemotactic protein-3 (MCP-3): molecular cloning of the cDNA and comparison with other chemokines. Biochem Biophys Res Commun 191:535-42 (1993) PMID:8461011
